Phosphoarginine (cpd03535) in ModelSEED biochemistry

formula C6H14N4O5P, charge -1, mass 253.0; SMILES [NH2+]=C(NCCC[C@H]([NH3+])C(=O)[O-])NP(=O)([O-])[O-]; InChIKey CCTIOCVIZPCTGO-BYPYZUCNSA-M

Synonyms: (2S)-2-ammonio-5-{[iminio(phosphonatoamino)methyl]amino}pentanoate; Arginine phosphate; L-Arginine phosphate; L-Arginine-NG-phosphoric acid; L-arginine phosphate; L-arginine-P; L-arginine-phosphate; N(omega)-Phospho-L-arginine

KEGG C05945; MetaCyc L-ARGININE-P; ChEBI 58477; BiGG argp

Formed in:
- ATP + L-Arginine <=> ADP + H+ + Phosphoarginine (rxn00396, EC 2.7.3.3)
- H+ [outside] + Phosphoarginine [outside] <=> H+ [inside] + Phosphoarginine [inside] (rxn05502)